Psg17 (MGI:MGI:1347250)
GO-CAM causal activity model. Organism: Mus musculus.

Annotated activities:
- Psg17 has heparan sulfate proteoglycan binding [direct assay: PMID 21669460]
- Psg17 acts causally upstream of or within female pregnancy [author statement supported by traceable reference: PMID 11805154]
- Psg17 acts causally upstream of or within immune response [direct assay: PMID 11805154]
- Psg17 has protein binding; input Cd9 [physical interaction: PMID 11805154]